triprolidine
Type: chemical
Organism: Homo sapiens
Identifier: CHEBI:84116

Targets:
triprolidine (chemical) down-regulates the activity of HRH1 by chemical inhibition. PMID 7925364